A lipid-related gene of Saccharomyces cerevisiae S288c (LIPID MAPS Proteome Database).

Function: May play a role in a switch from carbohydrate utilizing metabolism to fatty acid utilizing metabolism.
Induction: Strong, by heat shock, by entry in the stationary growth phase, and by cAMP, probably via the activity of a cAMP- dependent protein kinase. By glucose starvation and by fatty acids.
Similarity: To S.pombe hsp9 and C.albicans WH11. {ECO:0000305}.
GO function: lipid binding (IDA)
GO process: cell adhesion (IDA); cellular response to heat (IMP); cellular response to osmotic stress (IMP); cellular response to oxidative stress (IMP); plasma membrane organization (IMP)
GO component: cytosol (IDA); endosome (IDA); plasma membrane (IDA)
Domains: Heat shock protein 9/12; Heat shock protein, 9/12, fungi

Together, these records describe HSP12, lipid-binding protein HSP12 (Saccharomyces cerevisiae S288c).